Organism: Blastomyces dermatitidis ER-3
EC: 3.4.11.9
Specific function: Catalyzes the removal of a penultimate prolyl residue from the N-termini of peptides.
Domains: AMP_N (PF05195), Peptidase_M24 (PF00557)

Associated metabolites:
Prolyl; Tripeptide

Gene Ontology:
Molecular function: manganese ion binding; metalloaminopeptidase activity

References:
PMID 26439490

Protein: Probable Xaa-Pro aminopeptidase BDCG_04966 (UniProt C5GKT2, HMDBP14104); also called Aminoacylproline aminopeptidase, Prolidase